MNXR176456: arsenite oxidase (ambiguous)

Reaction: arsenate + 3 H(+) + 2 Cytochromes-C-Reduced = 2 an oxidized c-type cytochrome + arsenite + H2O
Mass and charge balanced.
EC numbers: 1.20.2.1 (arsenate reductase (cytochrome c))

The same reaction in each source database:
- ModelSEED rxn23021 (arsenite oxidase (ambiguous); RXN-12586.c; arsenate reductase (cytochrome c); arsenite:cytochrome c oxidoreductase): H2O + Arsenite + 2 Cytochromes-C-Oxidized = 3 H+ + Arsenate + 2 Cytochromes-C-Reduced
